Ortholog: santalene and bergamotene synthase
KEGG ortholog K15798
Symbol: SBS
EC: 4.2.3.50, 4.2.3.53, 4.2.3.54

## Reactions catalysed
* 2-cis,6-cis-Farnesyl diphosphate <=> (+)-alpha-Santalene + Diphosphate (R09608)

## Pathways
* Sesquiterpenoid and triterpenoid biosynthesis (map00909)

## Functional classification
* Enzymes > 4. Lyases > 4.2  Carbon-oxygen lyases > 4.2.3  Acting on phosphates > 4.2.3.50  (+)-alpha-santalene synthase [(2Z,6Z)-farnesyl diphosphate cyclizing]
* Enzymes > 4. Lyases > 4.2  Carbon-oxygen lyases > 4.2.3  Acting on phosphates > 4.2.3.53  (+)-endo-beta-bergamotene synthase [(2Z,6Z)-farnesyl diphosphate cyclizing]
* Enzymes > 4. Lyases > 4.2  Carbon-oxygen lyases > 4.2.3  Acting on phosphates > 4.2.3.54  (-)-endo-alpha-bergamotene synthase [(2Z,6Z)-farnesyl diphosphate cyclizing]

## Cross-references
* RN: R09608

## References
* Sallaud C et al. A novel pathway for sesquiterpene biosynthesis from Z,Z-farnesyl pyrophosphate in the wild tomato Solanum habrochaites. Plant Cell 21:301-17 (2009) doi:10.1105/tpc.107.057885
